# C1x-C1y:*-C1a:C1y+C5x-C1y+C5x
KEGG reaction class RC03265 (atom-type changes at the reaction centre, the different atoms and the matched atoms)

Substrate-product pairs:
  C20817 / C20818
  (2R,3R,5R)-2-(S-Pantetheinyl)-carbapenam-3-carboxylate / (2R,3R,5S,6R)-6-(Methyl)-2-(S-pantetheinyl)-carbapenam-3-carboxylate

Reactions:
  (2R,3R,5R)-2-(S-Pantetheinyl)-carbapenam-3-carboxylate + 2 S-Adenosyl-L-methionine + Reduced acceptor <=> (2R,3R,5S,6R)-6-(Methyl)-2-(S-pantetheinyl)-carbapenam-3-carboxylate + S-Adenosyl-L-homocysteine + 5'-Deoxyadenosine + L-Methionine + Acceptor (R13357)
  Methylcobalamin + (2R,3R,5S)-2-(S-Pantetheinyl)-carbapenam-3-carboxylate + S-Adenosyl-L-methionine <=> Vitamin B12 + (2R,3R,5S,6R)-6-(Methyl)-2-(S-pantetheinyl)-carbapenam-3-carboxylate + 5'-Deoxyadenosine + L-Methionine (R13414)

Pathways:
  Carbapenem biosynthesis (rn00332)
  Biosynthesis of secondary metabolites (rn01110)

Orthologs:
  2-(S-pantetheinyl)-carbapenam-3-carboxylate methyltransferase [EC:2.1.1.394] (K18537)
